# sirR regulon

Organism: Corynebacterium glutamicum ATCC 13032
Source: CoryneRegNet 7

Repressed targets (3):
Operon starting at cg0739
  - sirR (cg0741): predicted
  - cg0740: predicted
- cg1623: site tgttcaatgcgttgaaca, experimental, PMID 25790484

Regulator gene: cg0741
